IGLC7
Organism: Homo sapiens

Complexes listed under this subunit:
1. IgD - Ig lambda 7 immunoglobulin complex, constant regions: IGLC7 x2, IGHD x2 [ComplexPortal; PMID 14755292, 20176268]
2. IgG3 - Ig lambda 7 immunoglobulin complex, constant regions: IGLC7 x2, IGHG3 x2 [ComplexPortal; PMID 14755292, 20176268]
3. IgA2 - Ig lambda 7 immunoglobulin complex, constant regions: IGLC7 x2, IGHA2 x2 [ComplexPortal; PMID 14755292, 20176268]
4. IgG4 - Ig lambda 7 immunoglobulin complex, constant regions: IGLC7 x2, IGHG4 x2 [ComplexPortal; PMID 14755292, 20176268]
5. IgG2 - Ig lambda 7 immunoglobulin complex, constant regions: IGLC7 x2, IGHG2 x2 [ComplexPortal; PMID 14755292, 20176268]